Analyzing the interactome of human CK2β in prostate carcinoma cells reveals HSP70-1 and Rho guanin nucleotide exchange factor 12 as novel interaction partners.
Source: Biofactoid, through Pathway Commons. Organism: Homo sapiens.
Genes (39): ACTB, ACTBL2, ARHGEF12, ATAD2B, BICDL1, BLM, CANX, CCDC171, CDC40, CLTC, CNGB1, COBL, CSNK2A1, CSNK2B, DDX17, EIF3B, EPRS1, GLG1, HNRNPA2B1, HSP90B1, HSPA1A, INA, L1TD1, LMNA, LY75, MAGI3, MYOM1, MYOM3, NEFL, PKM, PLEKHH3, POTEE, STIP1, THOC5, TTC29, TUBAL3, TUBB4B, TUBB6, TUBB8
The pairs below are inferred automatically from reactions and complexes. Any citations are for those, not for the pair itself.

Relations between its molecules:
Found in complexes with one another: CSNK2A1, CSNK2B [PMID 7768894, 11239457, 11574463, 12396231, 12591939, 14681455 and 2 more].
ACTB interacts with CSNK2A1; CSNK2B [PMID 21988832].
Each of ACTBL2, ARHGEF12, BICDL1, BLM, CCDC171, CDC40, CLTC, CNGB1, COBL interacts with CSNK2A1, CSNK2B.
ATAD2B interacts with CSNK2A1; CSNK2B [PMID 35271311].
CANX interacts with CSNK2A1 [PMID 22113938]; CSNK2B.
CSNK2A1 interacts with DDX17, THOC5 [PMID 22113938]; EIF3B [PMID 35271311, 36736316]; EPRS1, GLG1, INA, LY75, MAGI3, MYOM1, MYOM3, NEFL, PKM, PLEKHH3, POTEE, TTC29, TUBAL3, TUBB4B, TUBB6, TUBB8; HNRNPA2B1 [PMID 10381337, 22113938]; HSP90B1 [PMID 11557039, 30855574]; HSPA1A [PMID 20543829, 35271311]; L1TD1 [PMID 25702638]; LMNA [PMID 25948554]; STIP1 [PMID 35271311].
CSNK2B interacts with DDX17, EIF3B, EPRS1, GLG1, HSP90B1, INA, LMNA, LY75, MAGI3, MYOM1, MYOM3, NEFL, PKM, PLEKHH3, POTEE, THOC5, TTC29, TUBAL3, TUBB4B, TUBB6, TUBB8; HNRNPA2B1 [PMID 10381337]; HSPA1A [PMID 20543829]; L1TD1 [PMID 25702638]; STIP1 [PMID 33239621].